Ortholog: xylosylprotein 4-beta-galactosyltransferase
KEGG ortholog K00733
Symbol: B4GALT7
EC: 2.4.1.133

[Reactions catalysed]
UDP-D-galactose + G00154 <=> UDP + G00155 (R05926)

[Pathways]
Glycosaminoglycan biosynthesis - chondroitin sulfate / dermatan sulfate (map00532)
Glycosaminoglycan biosynthesis - heparan sulfate / heparin (map00534)
Metabolic pathways (map01100)

[Modules]
Glycosaminoglycan biosynthesis, linkage tetrasaccharide (M00057)

[Diseases]
Ehlers-Danlos syndrome, spondylodysplastic type (H02239)

[Functional classification]
KEGG Orthology (KO) > Brite Hierarchies > Protein families: metabolism > Glycosyltransferases
Enzymes > 2. Transferases > 2.4  Glycosyltransferases > 2.4.1  Hexosyltransferases > 2.4.1.133  xylosylprotein 4-beta-galactosyltransferase
Glycosyltransferases > Glycan extension > O-Glycan
Glycosyltransferase reactions [br08203.html] > Galactosyltransferase reactions

[Genes in model organisms]
Homo sapiens (human): B4GALT7
Mus musculus (house mouse): B4galt7
Drosophila melanogaster (fruit fly): beta4GalT7
Caenorhabditis elegans (nematode): sqv-3
Rattus norvegicus (rat): B4galt7
Danio rerio (zebrafish): b4galt7

[Cross-references]
GO: 0046525
CAZy: GT7

[References]
Okajima T et al. Human homolog of Caenorhabditis elegans sqv-3 gene is galactosyltransferase I involved in the biosynthesis of the glycosaminoglycan-protein linkage region of proteoglycans. J Biol Chem 274:22915-8 (1999) doi:10.1074/jbc.274.33.22915
